Hoxa11 (MGI:MGI:96172)
Organism: Mus musculus
Type: Gene Ontology causal activity model

Annotated activities:
- Hoxa11 has DNA binding [author statement supported by traceable reference: PMID 11900456]
- Hoxa11 acts causally upstream of or within positive regulation of cell development [genetic interaction: PMID 14668414]
- Hoxa11 acts causally upstream of or within skeletal system development (results in development of S1 vertebra) [genetic interaction: PMID 12869760]
- Hoxa11 acts causally upstream of or within uterus development [mutant phenotype: PMID 7789268]
- Hoxa11 acts causally upstream of or within anterior/posterior pattern specification (occurs in pelvic girdle skeleton) [genetic interaction: PMID 12869760]
- Hoxa11 acts causally upstream of or within skeletal system development (results in development of S4 vertebra) [genetic interaction: PMID 12869760]
- Hoxa11 acts causally upstream of or within positive regulation of chondrocyte differentiation (occurs in radius) [genetic interaction: PMID 14668414]
- Hoxa11 acts causally upstream of or within branching involved in ureteric bud morphogenesis [genetic interaction: PMID 11493536]
- Hoxa11 acts causally upstream of or within spermatogenesis [genetic interaction: PMID 23760953]
- Hoxa11 acts causally upstream of or within embryonic skeletal joint morphogenesis [genetic interaction: PMID 20978074]
- Hoxa11 acts causally upstream of or within cartilage development involved in endochondral bone morphogenesis (results in development of ulna) [genetic interaction: PMID 14668414]
- Hoxa11 acts causally upstream of or within embryonic limb morphogenesis [genetic interaction: PMID 14668414]
- Hoxa11 acts causally upstream of or within embryonic forelimb morphogenesis [genetic interaction: PMID 22916278]
- Hoxa11 acts causally upstream of or within male gonad development [mutant phenotype: PMID 7789268]
- Hoxa11 acts causally upstream of or within positive regulation of chondrocyte differentiation (occurs in ulna) [genetic interaction: PMID 14668414]
- Hoxa11 acts causally upstream of or within regulation of gene expression [genetic interaction: PMID 23760953]
- Hoxa11 acts causally upstream of or within skeletal system development (results in development of S3 vertebra) [genetic interaction: PMID 12869760]
- Hoxa11 acts causally upstream of or within skeletal system development [mutant phenotype: PMID 7596412]
- Hoxa11 acts causally upstream of or within proximal/distal pattern formation (occurs in hindlimb) [genetic interaction: PMID 12869760]
- Hoxa11 acts causally upstream of or within cartilage development involved in endochondral bone morphogenesis (results in development of radius) [genetic interaction: PMID 14668414]
- Hoxa11 acts causally upstream of or within regulation of chondrocyte differentiation [genetic interaction: PMID 22916278]
- Hoxa11 acts causally upstream of or within proximal/distal pattern formation (occurs in forelimb) [genetic interaction: PMID 12869760]
- Hoxa11 acts causally upstream of or within multicellular organism development [direct assay: PMID 11900456]
- Hoxa11 acts causally upstream of or within skeletal system development (results in development of pelvic girdle skeleton) [genetic interaction: PMID 12869760]
- Hoxa11 acts causally upstream of or within developmental growth (occurs in ulna) [genetic interaction: PMID 14668414]
- Hoxa11 acts causally upstream of or within metanephros development (results in development of metanephros) [genetic interaction: PMID 12050119]
- Hoxa11 acts causally upstream of or within anterior/posterior pattern specification (occurs in sacral vertebra) [genetic interaction: PMID 12869760]
- Hoxa11 acts causally upstream of or within bone development [mutant phenotype: PMID 7789268]
- Hoxa11 acts causally upstream of or within developmental growth (occurs in radius) [genetic interaction: PMID 14668414]
- Hoxa11 acts causally upstream of or within single fertilization [genetic interaction: PMID 23760953]
- Hoxa11 acts causally upstream of or within organ induction [genetic interaction: PMID 12050119]
- Hoxa11 acts causally upstream of or within dorsal/ventral pattern formation (occurs in metanephros) [genetic interaction: PMID 11493536]
- Hoxa11 acts causally upstream of or within skeletal system development (results in development of S2 vertebra) [genetic interaction: PMID 12869760]
- Hoxa11 acts causally upstream of or within embryonic digit morphogenesis [genetic interaction: PMID 12869760]
Other statements:
- Hoxa11 (part of transcription regulator complex) [direct assay: PMID 9343407]